Signaling pathway regulating Nogo-A expression in DRG neurons
Soluble Nogo Receptor Down-regulates Expression of Neuronal Nogo-A to Enhance Axonal Regeneration. Xiangmin Peng, et al. J Biol Chem. 2010 Jan 22;285(4):2783-2795. PMC2807333, F12

Schematic representation of signaling pathway regulating Nogo-A expression in DRG neurons.

Automatic matches of the figure's words to Homo sapiens gene names (unchecked): ROCK1, PRKACB, PRKAR1A, PRKACA, RHOA, PRKAR2B, PRKACG, RTN4, ROCK2, PRKAR2A, OMG, MAG, PRKAR1B, DPYSL2, RAPGEF5
